A biochemical reaction

Equation:
ATP + Sphinganine <=> ADP + Sphinganine 1-phosphate

Compounds:
  ATP (C00002, C10H16N5O13P3)
  ADP (C00008, C10H15N5O10P2)
  Sphinganine (C00836, C18H39NO2)
  Sphinganine 1-phosphate (C01120, C18H40NO5P)

Substrate-product pairs:
  ATP / ADP (RC00002)
  Sphinganine / Sphinganine 1-phosphate (RC00017)

Pathways:
  Sphingolipid metabolism (map00600)
  Metabolic pathways (map01100)

The reaction described above: ATP:sphinganine 1-phosphotransferase
KEGG reaction R02976

Enzymes:
  sphingosine kinase (EC 2.7.1.91)

Orthologs:
  sphingosine kinase (SPHK, K04718): human SPHK2, SPHK1; budding yeast LCB5, LCB4; Arabidopsis SPHK2, SPHK1

Cross-references:
  RHEA: 15468
